Organism: Saccharomyces cerevisiae S288C
EC: 1.8.1.7
Location: Cytoplasm
General function: Involved in oxidoreductase activity
Specific function: Maintains high levels of reduced glutathione in the cytosol

Pathways
Citric Acid Cycle 1434561204 (PW000970); Glutathione metabolism (PW002395); Pyruvate metabolism (PW002447); TCA Cycle (PW002377); Glutathione metabolism (ec00480); Pyruvate metabolism (ec00620)

Reactions
Pyruvic acid + Coenzyme A + NAD => Acetyl-CoA + Carbon dioxide + NADH
Pyruvic acid + Thiamine pyrophosphate => Carbon dioxide + 2-(a-Hydroxyethyl)thiamine diphosphate
2-(a-Hydroxyethyl)thiamine diphosphate + Lipoamide-E <=> Thiamine pyrophosphate + S-Acetyldihydrolipoamide-E
Coenzyme A + S-Acetyldihydrolipoamide-E <=> Acetyl-CoA + Dihydrolipoamide-E
Oxoglutaric acid + NAD + Coenzyme A => Succinyl-CoA + NADH + hydron + Carbon dioxide

Metabolites
Coenzyme A; Oxidized glutathione; NAD; NADH; Oxoglutaric acid; Glutathione; Pyruvic acid; Acetyl-CoA; Thiamine pyrophosphate; NADPH; NADP; Succinyl-CoA; glutathione disulfide; hydron; Carbon dioxide; 2-(a-Hydroxyethyl)thiamine diphosphate

Gene Ontology
Component: cell part; intracellular part; cytoplasm
Function: catalytic activity; NADP or NADPH binding; binding; oxidoreductase activity, acting on a sulfur group of donors; disulfide oxidoreductase activity; peptide disulfide oxidoreductase activity; glutathione disulfide oxidoreductase activity; nucleoside binding; glutathione-disulfide reductase activity; purine nucleoside binding; adenyl nucleotide binding; nucleotide binding; FAD or FADH2 binding; oxidoreductase activity
Process: oxidation reduction; peptide metabolic process; glutathione metabolic process; cellular process; metabolic process; cellular homeostasis; cell redox homeostasis; cellular metabolic process

References
PMID 7737505, PMID 9169875, PMID 14562106, PMID 18407956

Protein: Glutathione reductase (GLR1, YPL091W, UniProt P41921); also called GR, GRase